STM_v1_0: Oxidative Phosphorylation
Organism: Salmonella enterica subsp. enterica serovar Typhimurium str. LT2
56 reactions and 106 genes.

- ATP + Coenzyme A + D-Carnitine → ADP + D-carnitinyl-CoA + Phosphate in the cytosol. D-Carnitine-CoA Ligase, encoded by caiC.
- L-Carnitinyl-CoA ⇌ D-carnitinyl-CoA in the cytosol. Carnitine-CoA racemase (EC 5.1.1), encoded by caiD.
- ADP [cytosol] + 4 H+ [periplasm] + Phosphate [cytosol] ⇌ ATP [cytosol] + H2O [cytosol] + 3 H+ [cytosol]. ATP synthase (four protons for one ATP) (periplasm) (EC 3.6.3.14), encoded by ((atpF and atpE and atpB) and (atpC and atpD and atpG and atpA and atpH)) or ((atpF and atpE and atpB) and (atpC and atpD and atpG and atpA and atpH) and atpI).
- Gamma-butyrobetainyl-CoA + L-Carnitine ⇌ L-Carnitinyl-CoA + Gamma-butyrobetaine in the cytosol. Gamma-butyrobetainyl-CoA: carnitine CoA transferase (EC 2.8.3.21), encoded by caiB.
- L-Carnitine + Crotonobetainyl-CoA ⇌ L-Carnitinyl-CoA + Crotonobetaine in the cytosol. Crotonobetainyl-CoA: carnitine CoA transferase (EC 2.8.3.21), encoded by caiB.
- L-Carnitinyl-CoA ⇌ Crotonobetainyl-CoA + H2O in the cytosol. Carnityl-CoA dehydratse (EC 4.2.1.149), encoded by caiD.
- ATP + Coenzyme A + Crotonobetaine → ADP + Crotonobetainyl-CoA + Phosphate in the cytosol. Crotonobetaine-CoA Ligase, encoded by caiC.
- ATP + Coenzyme A + L-Carnitine → ADP + L-Carnitinyl-CoA + Phosphate in the cytosol. Carnitine-CoA Ligase, encoded by caiC.
- 4 H+ [cytosol] + 0.5 O2 [cytosol] + Ubiquinol-8 [cytosol] → H2O [cytosol] + 4 H+ [periplasm] + Ubiquinone-8 [cytosol]. Cytochrome oxidase bo3 (ubiquinol-8: 4 protons) (periplasm), encoded by cyoD and cyoC and cyoB and cyoA.
- Formate [periplasm] + 2 H+ [cytosol] + Ubiquinone-8 [cytosol] → CO2 [periplasm] + H+ [periplasm] + Ubiquinol-8 [cytosol]. Formate dehydrogenase (quinone-8) (periplasm), encoded by (fdoI and fdoH and fdoG) or (fdnG and fdnH and fdnI).
- Glycerol 3-phosphate + Ubiquinone-8 → Dihydroxyacetone phosphate + Ubiquinol-8 in the cytosol. Glycerol-3-phosphate dehydrogenase (ubiquinone-8), encoded by (glpA and glpB and glpC) or glpD.
- D-Glucose [periplasm] + H2O [periplasm] + Ubiquinone-8 [cytosol] → D-Gluconate [periplasm] + H+ [periplasm] + Ubiquinol-8 [cytosol]. Glucose dehydrogenase (ubiquinone-8 as acceptor) (periplasm), encoded by yliI or gcd.
- D-Lactate + Ubiquinone-8 → Pyruvate + Ubiquinol-8 in the cytosol. D-lactate dehydrogenase, encoded by dld.
- H2O + Pyruvate + Ubiquinone-8 → Acetate + CO2 + Ubiquinol-8 in the cytosol. Pyruvate oxidase, encoded by poxB.
- H+ + Nicotinamide adenine dinucleotide - reduced + Ubiquinone-8 → Nicotinamide adenine dinucleotide + Ubiquinol-8 in the cytosol. NADH dehydrogenase (ubiquinone-8 ), encoded by ndh.
- H+ + Nicotinamide adenine dinucleotide phosphate - reduced + Ubiquinone-8 → Nicotinamide adenine dinucleotide phosphate + Ubiquinol-8 in the cytosol. NADPH Quinone Reductase (Ubiquinone-8), encoded by mdaB.
- Nicotinamide adenine dinucleotide + Nicotinamide adenine dinucleotide phosphate - reduced → Nicotinamide adenine dinucleotide - reduced + Nicotinamide adenine dinucleotide phosphate in the cytosol. NAD transhydrogenase (EC 1.6.1.3, 1.6.1.2, 1.6.1.1), encoded by udhA or (pntB and pntA).
- 4 H+ [cytosol] + Nicotinamide adenine dinucleotide - reduced [cytosol] + Ubiquinone-8 [cytosol] → 3 H+ [periplasm] + Nicotinamide adenine dinucleotide [cytosol] + Ubiquinol-8 [cytosol]. NADH dehydrogenase (ubiquinone-8 & 3 protons) (periplasm) (EC 1.6.5.3), encoded by nuoN and nuoM and nuoL and nuoK and nuoJ and nuoI and nuoH and nuoG and nuoF and nuoE and nuoC and nuoB and nuoA.
- 2 H+ [cytosol] + Nitrate [cytosol] + Ubiquinol-8 [cytosol] → H2O [cytosol] + 2 H+ [periplasm] + Nitrite [cytosol] + Ubiquinone-8 [cytosol]. Nitrate reductase (Ubiquinol-8) (periplasm), encoded by (narV and narW and narY and narZ) or (narG and narH and narJ and narI).
- 5 H+ + 3 Nicotinamide adenine dinucleotide - reduced + Nitrite → 2 H2O + 3 Nicotinamide adenine dinucleotide + Ammonium in the cytosol. Nitrite Reductase (NADH) (EC 1.7.1.4, 1.7.1.15), encoded by nirB and nirD.
- L-Lactate + Ubiquinone-8 → Pyruvate + Ubiquinol-8 in the cytosol. L-Lactate dehydrogenase (ubiquinone) (EC 1.1.2.3), encoded by lldD.
- ATP + Diphosphate ⇌ ADP + Inorganic triphosphate in the cytosol. Polyphosphate kinase, encoded by ppk.
- ATP + Phosphate → ADP + Diphosphate in the cytosol. Polyphosphate kinase, encoded by ppk.
- 2 O2 + Ubiquinol-8 → 2 H+ + 2 Superoxide anion + Ubiquinone-8 in the cytosol. Quinol monooxygenase (Ubiquinol-8), encoded by ygiN.
- 2 H+ [periplasm] + Nicotinamide adenine dinucleotide - reduced [cytosol] + Nicotinamide adenine dinucleotide phosphate [cytosol] → 2 H+ [cytosol] + Nicotinamide adenine dinucleotide [cytosol] + Nicotinamide adenine dinucleotide phosphate - reduced [cytosol]. NAD(P) transhydrogenase (periplasm) (EC 1.6.1.1), encoded by pntB and pntA.
- H+ + Nicotinamide adenine dinucleotide phosphate - reduced + Oxidized thioredoxin → Nicotinamide adenine dinucleotide phosphate + Reduced thioredoxin in the cytosol. Thioredoxin reductase (NADPH) (EC 1.8.1.9, 1.6.4.5), encoded by (trxA and (trxB and trxB)) or trxC.
- Ubiquinone-8 + Succinate → Fumarate + Ubiquinol-8 in the cytosol. Succinate dehydrogenase (irreversible), encoded by sdhC and sdhD and sdhA and sdhB.
- 2 H+ [cytosol] + 0.5 O2 [cytosol] + Ubiquinol-8 [cytosol] → H2O [cytosol] + 2 H+ [periplasm] + Ubiquinone-8 [cytosol]. Cytochrome oxidase bd (ubiquinol-8: 2 protons) (periplasm), encoded by (STM1792 and STM1793) or (cydA and cydB).
- Hydrogen [cytosol] + 2 H+ [cytosol] + Ubiquinone-8 [cytosol] → 2 H+ [periplasm] + Ubiquinol-8 [cytosol]. Hydrogenase (ubiquinone-8: 2 protons) (periplasm), encoded by (STM1786 and STM1787 and STM1788) or (hybC and hypO) or (hycG and hycF and hycE and hycD and hycC and hycB) or (STM1538 and STM1539).
- Ubiquinol-8 [cytosol] + Tetrathionate [periplasm] → 2 H+ [periplasm] + Ubiquinone-8 [cytosol] + 2 Thiosulfate [periplasm]. Tetrathionate Dehydrogenase ubiquinone 8  periplasm, encoded by ttrA and ttrB and ttrC.
- 2 H+ [periplasm] + Menaquinol 8 [cytosol] + Thiosulfate [periplasm] → Hydrogen sulfide [periplasm] + 2 H+ [cytosol] + Menaquinone 8 [cytosol] + Sulfite [periplasm]. Thiosulfate Dehydrogenase menaquinone 8  periplasm, encoded by phsA and phsB and phsC.
- Formate [periplasm] + 2 H+ [cytosol] + Menaquinone 8 [cytosol] → CO2 [periplasm] + H+ [periplasm] + Menaquinol 8 [cytosol]. Formate Dehydrogenase (menaquinone-8) (periplasm), encoded by (fdnG and fdnH and fdnI) or (fdoI and fdoH and fdoG).
- 2 H+ [cytosol] + Menaquinol 8 [cytosol] + Nitrate [cytosol] → H2O [cytosol] + 2 H+ [periplasm] + Menaquinone 8 [cytosol] + Nitrite [cytosol]. Nitrate reductase (Menaquinol-8) (periplasm), encoded by (narV and narW and narY and narZ) or (narG and narH and narJ and narI).
- Glycerol 3-phosphate + Menaquinone 8 → Dihydroxyacetone phosphate + Menaquinol 8 in the cytosol. Glycerol-3-phosphate dehydrogenase (menaquinone-8), encoded by glpA and glpB and glpC.
- Menaquinol 8 + 2 O2 → 2 H+ + Menaquinone 8 + 2 Superoxide anion in the cytosol. Quinol monooxygenase (menaquinol 8), encoded by ygiN.
- H+ + Menaquinone 8 + Nicotinamide adenine dinucleotide phosphate - reduced → Menaquinol 8 + Nicotinamide adenine dinucleotide phosphate in the cytosol. NADPH Quinone Reductase (Menaquinone-8), encoded by mdaB.
- H+ [periplasm] + Menaquinol 8 [cytosol] + Trimethylamine N-oxide [periplasm] → H2O [periplasm] + Menaquinone 8 [cytosol] + Trimethylamine [periplasm]. Trimethylamine N-oxide reductase (menaquinol 8) (periplasm), encoded by torC and torA.
- H+ + Menaquinone 8 + Nicotinamide adenine dinucleotide - reduced → Menaquinol 8 + Nicotinamide adenine dinucleotide in the cytosol. NADH dehydrogenase (menaquinone-8 & 0 protons), encoded by ndh.
- 2 H+ [cytosol] + Menaquinol 8 [cytosol] + 0.5 O2 [cytosol] → H2O [cytosol] + 2 H+ [periplasm] + Menaquinone 8 [cytosol]. Cytochrome oxidase bd (menaquinol-8: 2 protons) (periplasm), encoded by STM1792 and STM1793.
- 4 H+ [cytosol] + Menaquinone 8 [cytosol] + Nicotinamide adenine dinucleotide - reduced [cytosol] → 3 H+ [periplasm] + Menaquinol 8 [cytosol] + Nicotinamide adenine dinucleotide [cytosol]. NADH dehydrogenase (menaquinone-8 & 3 protons) (periplasm) (EC 1.6.5.3), encoded by nuoN and nuoM and nuoL and nuoK and nuoJ and nuoI and nuoH and nuoG and nuoF and nuoE and nuoC and nuoB and nuoA.
- Dimethyl sulfoxide [periplasm] + Menaquinol 8 [cytosol] → Dimethyl sulfide [periplasm] + H2O [periplasm] + Menaquinone 8 [cytosol]. Dimethyl sulfoxide reductase (Menaquinol 8) (periplasm), encoded by (STM1499 and STM1498 and STM1497 and STM1496) or (dmsA and dmsB and dmsC) or (STM4305 and STM4306 and STM4307) or (STM2528 and STM2530 and STM2529).
- L-Lactate + Menaquinone 8 → Menaquinol 8 + Pyruvate in the cytosol. L-Lactate dehydrogenase (menaquinone) (EC 1.1.2.3), encoded by lldD.
- Menaquinol 8 [cytosol] + Tetrathionate [periplasm] → 2 H+ [periplasm] + Menaquinone 8 [cytosol] + 2 Thiosulfate [periplasm]. Tetrathionate Dehydrogenase menaquinone 8  periplasm, encoded by ttrA and ttrB and ttrC.
- Hydrogen [cytosol] + 2 H+ [cytosol] + Menaquinone 8 [cytosol] → 2 H+ [periplasm] + Menaquinol 8 [cytosol]. Hydrogenase (menaquinone8: 2 protons) (periplasm), encoded by (STM1786 and STM1787 and STM1788) or (hybC and hypO) or (STM1538 and STM1539).
- Menaquinol 8 [cytosol] + Trithionate [periplasm] → 4 H+ [cytosol] + Menaquinone 8 [cytosol] + Sulfite [periplasm] + Thiosulfate [periplasm]. Trithionate Reductase, encoded by ttrA and ttrC and ttrB.
- 2-Demethylmenaquinol 8 [cytosol] + 2 H+ [periplasm] + Thiosulfate [periplasm] → 2-Demethylmenaquinone 8 [cytosol] + Hydrogen sulfide [periplasm] + 2 H+ [cytosol] + Sulfite [periplasm]. Thiosulfate Dehydrogenase Demethylmenaquinol 8  periplasm, encoded by phsA and phsB and phsC.
- 2-Demethylmenaquinone 8 + Glycerol 3-phosphate → 2-Demethylmenaquinol 8 + Dihydroxyacetone phosphate in the cytosol. Glycerol-3-phosphate dehydrogenase (demethylmenaquinone-8) (EC 1.1.99.5), encoded by glpA and glpB and glpC.
- 2-Demethylmenaquinol 8 [cytosol] + H+ [periplasm] + Trimethylamine N-oxide [periplasm] → 2-Demethylmenaquinone 8 [cytosol] + H2O [periplasm] + Trimethylamine [periplasm]. Trimethylamine N-oxide reductase (demethylmenaquinol 8) (periplasm), encoded by torC and torA.
- 2-Demethylmenaquinone 8 + H+ + Nicotinamide adenine dinucleotide - reduced → 2-Demethylmenaquinol 8 + Nicotinamide adenine dinucleotide in the cytosol. NADH dehydrogenase (demethylmenaquinone-8 & 0 protons), encoded by ndh.
- 2-Demethylmenaquinol 8 [cytosol] + Dimethyl sulfoxide [periplasm] → 2-Demethylmenaquinone 8 [cytosol] + Dimethyl sulfide [periplasm] + H2O [periplasm]. Dimethyl sulfoxide reductase (Demethylmenaquinol 8) (periplasm), encoded by (dmsA and dmsB and dmsC) or (STM4305 and STM4306 and STM4307) or (STM2528 and STM2530 and STM2529).
- 2-Demethylmenaquinone 8 + H+ + Nicotinamide adenine dinucleotide phosphate - reduced → 2-Demethylmenaquinol 8 + Nicotinamide adenine dinucleotide phosphate in the cytosol. NADPH Quinone Reductase (2-Demethylmenaquinone-8), encoded by mdaB.
- 2-Demethylmenaquinol 8 [cytosol] + Tetrathionate [periplasm] → 2-Demethylmenaquinone 8 [cytosol] + 2 H+ [periplasm] + 2 Thiosulfate [periplasm]. Tetrathionate Dehydrogenase Demethylmenaquinol 8 periplasm, encoded by ttrA and ttrB and ttrC.
- 2-Demethylmenaquinone 8 [cytosol] + 4 H+ [cytosol] + Nicotinamide adenine dinucleotide - reduced [cytosol] → 2-Demethylmenaquinol 8 [cytosol] + 3 H+ [periplasm] + Nicotinamide adenine dinucleotide [cytosol]. NADH dehydrogenase (demethylmenaquinone-8 & 3 protons) (periplasm) (EC 1.6.5.3), encoded by nuoN and nuoM and nuoL and nuoK and nuoJ and nuoI and nuoH and nuoG and nuoF and nuoE and nuoC and nuoB and nuoA.
- 2-Demethylmenaquinone 8 [cytosol] + Hydrogen [cytosol] + 2 H+ [cytosol] → 2-Demethylmenaquinol 8 [cytosol] + 2 H+ [periplasm]. Hydrogenase (Demethylmenaquinone-8: 2 protons) (periplasm) (EC 1.18.99.1), encoded by (STM1786 and STM1787 and STM1788) or (hybC and hypO) or (STM1538 and STM1539).
- 2 H+ [periplasm] + Ubiquinol-8 [cytosol] + Thiosulfate [periplasm] → Hydrogen sulfide [periplasm] + 2 H+ [cytosol] + Ubiquinone-8 [cytosol] + Sulfite [periplasm]. Thiosulfate Dehydrogenase ubiquinone 8  periplasm, encoded by phsA and phsB and phsC.
- Ubiquinol-8 [cytosol] + Trithionate [extracellular space] → 4 H+ [cytosol] + Ubiquinone-8 [cytosol] + Sulfite [extracellular space] + Thiosulfate [extracellular space]. Trithionate Reductase, encoded by ttrA and ttrC and ttrB.